Caption: Cartoon representation of the inhibition by 25-HC of bacterial spread between epithelial cells. Upper panel, plasma membrane accessible cholesterol is required for bacterial cell–cell transmission. Lower panel, activated macrophages secrete 25-HC which stimulates the endoplasmic reticulum-located enzyme ACAT/SOAT to rapidly esterify cholesterol for storage in lipid droplets leading to reduced accessible cholesterol in the plasma membrane, this prevents bacterial spread across neighboring cells. A supporting role in reducing accessible cholesterol is played by inhibition of the SREPB-2 pathway but over a longer timeframe.
Paper: Sterols, Oxysterols, and Accessible Cholesterol: Signalling for Homeostasis, in Immunity and During Development. William J. Griffiths, et al. Front Physiol. 2021;12:723224. PMC8531217, F11
Pathway figure: Sterols, Oxysterols, and Accessible Cholesterol: Signalling for Homeostasis, in Immunity and During Development
